53 reactions in ModelSEED biochemistry, ordered through shared intermediates.

1. 1-(5-phospho-D-ribosyl)-ATP:diphosphate phospho-alpha-D-ribosyl-transferase (rxn00789): ATP + H+ + PRPP => PPi + Phosphoribosyl-ATP. EC 2.4.2.17
2. Phosphoribosyl-ATP pyrophosphohydrolase (rxn02834): H2O + Phosphoribosyl-ATP => PPi + 2 H+ + Phosphoribosyl-AMP. EC 3.6.1.31; dG'0 -10.1 +/- 1.9 kcal/mol (dGPredictor)
3. 1-(5-phospho-D-ribosyl)-AMP 1,6-hydrolase (rxn02835): H2O + Phosphoribosyl-AMP <=> phosphoribosylformiminoaicar-phosphate. EC 3.5.4.19
4. N-(5'-Phospho-D-ribosylformimino)-5-amino-1- (5''-phospho-D-ribosyl)-4-imidazolecarboxamide ketol-isomerase (rxn03175): phosphoribosylformiminoaicar-phosphate <=> phosphoribulosylformimino-AICAR-phosphate. EC 5.3.1.16; dG'0 -1.6 +/- 0.3 kcal/mol (eQuilibrator)
5. R04558 (rxn03135): L-Glutamine + phosphoribulosylformimino-AICAR-phosphate => L-Glutamate + D-erythro-imidazol-glycerol-phosphate + AICAR. EC 2.4.2.-, 4.1.3.-, 4.3.2.10
6. N-Formimino-L-glutamate formiminohydrolase (rxn01639): L-Glutamate + Formamide => H2O + N-Formimino-L-glutamate. EC 3.5.3.8
7. N-Formimino-L-glutamate iminohydrolase (rxn01640): H2O + N-Formimino-L-glutamate => NH3 + N-Formyl-L-glutamate. EC 3.5.3.13
8. N-Formyl-L-glutamate amidohydrolase (rxn00375): H2O + N-Formyl-L-glutamate => L-Glutamate + Formate. EC 3.5.1.68
9. 5-Formiminotetrahydrofolate:L-glutamate N-formiminotransferase (rxn01641): L-Glutamate + 5-Formiminotetrahydrofolate <=> Tetrahydrofolate + N-Formimino-L-glutamate. EC 2.1.2.5; dG'0 0.7 +/- 1.2 kcal/mol (openTECR)
10. 4-imidazolone-5-propanoate amidohydrolase (rxn01642): H2O + 4-Imidazolone-5-propanoate => N-Formimino-L-glutamate. EC 3.5.2.7
11. 4,5-Dihydro-4-oxo-5-imidazolepropanoate hydro-lyase (rxn02085): 4-Imidazolone-5-propanoate <=> H2O + Urocanate. EC 4.2.1.49; dG'0 2.4 +/- 0.3 kcal/mol (openTECR)
12. L-histidine ammonia-lyase (urocanate-forming) (rxn00867): L-Histidine <=> NH3 + Urocanate. EC 4.3.1.3; dG'0 1.7 +/- 1.4 kcal/mol (openTECR)
13. L-Histidinol-phosphate phosphohydrolase (rxn02160): H2O + H+ + L-histidinol-phosphate => Phosphate + L-Histidinol. EC 3.1.3.15
14. L-Histidinol:NAD+ oxidoreductase (rxn02159): NAD + L-Histidinol <=> NADH + 3 H+ + L-Histidinal. EC 1.1.1.23; dG'0 7.6 +/- 0.5 kcal/mol (eQuilibrator)
15. L-histidinal:NAD+ oxidoreductase (rxn00863): H2O + NAD + L-Histidinal => NADH + 3 H+ + L-Histidine. EC 1.1.1.23
16. L-histidine:2-oxoglutarate aminotransferase (rxn00862): 2-Oxoglutarate + L-Histidine <=> L-Glutamate + Imidazole pyruvate. EC 2.6.1.38; dG'0 -0.5 +/- 0.4 kcal/mol (eQuilibrator)
17. R04874 (rxn03328): H+ + Imidazole pyruvate => CO2 + Imidazole acetaldehyde
18. Imidazole acetaldehyde:NAD+ oxidoreductase (rxn02853): H2O + NAD + Imidazole acetaldehyde => NADH + H+ + 4-Imidazoleacetate. EC 1.2.1.3
19. imidazole-4-acetate,NADH:oxygen oxidoreductase (5-hydroxylating) (rxn02854): NADH + O2 + 4-Imidazoleacetate => H2O + NAD + Imidazolone acetate. EC 1.14.13.5
20. R04214 (rxn02942): H2O + Imidazolone acetate => N-Formimino-L-aspartate. EC 3.5.2.-
21. N-Formimino-L-aspartate iminohydrolase (rxn02282): H2O + N-Formimino-L-aspartate => NH3 + N-Formyl-L-aspartate. EC 3.5.3.5
22. N-Formyl-L-aspartate amidohydrolase (rxn00376): H2O + N-Formyl-L-aspartate <=> L-Aspartate + Formate. EC 3.5.1.15, 3.5.1.8
23. R04877 (rxn03331): (CH3)3N + Thiourocanic acid => Ergothioneine
24. R04878 (rxn06807): Ergothioneine <=> Hercynine
25. S-adenosyl-L-methionine:L-histidine Nalpha-methyltransferase (rxn14097): 3 S-Adenosyl-L-methionine + L-Histidine <=> 3 S-Adenosyl-homocysteine + 3 H+ + Hercynine. EC 2.1.1.44
26. R04282 (rxn11596): H2O + 4-Imidazolone-5-propanoate => Formylisoglutamine
27. R04283 (rxn11597): 3 H2O + 4-Imidazolone-5-propanoate + A <=> NH3 + Formate + 4-Oxoglutaramate + AH2
28. R00270 (rxn00201): H2O + 4-Oxoglutaramate => NH3 + 2-Oxoglutarate
29. 5-Amino-2-oxopentanoate:2-oxoglutarate aminotransferase (rxn02320): 2-Oxoglutarate + L-histidinol-phosphate <=> L-Glutamate + imidazole acetol-phosphate. EC 2.6.1.9; dG'0 -2.0 +/- 0.0 kcal/mol (openTECR)
30. R04879 (rxn11630): Isoglutamine => H2O + Formylisoglutamine
31. 4-imidazolone-5-propanoate:oxygen oxidoreductase (rxn14394): H2O + O2 + 4-Imidazolone-5-propanoate => H2O2 + Hydantoin-propionate. EC 1.14.13.-, 1.17.3.-, 1.17.3.2
32. R04875 (rxn03329): H2O + Hydantoin-propionate <=> H+ + N-Carbamyl-L-glutamate
33. N-carbamyl-L-glutamate amidohydrolase (rxn00188): H2O + 2 H+ + N-Carbamyl-L-glutamate => CO2 + NH3 + L-Glutamate. EC 3.5.1.87
34. unnamed reaction (rxn39455): H2O + 4-Imidazolone-5-propanoate => NH3 + Formate + 4-Oxoglutaramate
35. dihydrourocanate:acceptor oxidoreductase (rxn40162): A + Dihydrourocanate <=> Urocanate + AH2. EC 1.3.99.33
36. S-adenosyl-L-methionine:L-histidine N-methyltransferase (rxn00860): S-Adenosyl-homocysteine + H+ + 1-Methylhistidine <=> S-Adenosyl-L-methionine + L-Histidine. EC 2.1.1.-
37. L-histidine:beta-alanine ligase (AMP-forming) (rxn00864): ATP + beta-Alanine + L-Histidine <=> PPi + AMP + H+ + Carnosine. EC 6.3.2.11
38. Nalpha-(beta-alanyl)-L-histidine hydrolase (rxn00865): H2O + Carnosine <=> beta-Alanine + L-Histidine. EC 3.4.13.18, 3.4.13.20
39. L-histidine carboxy-lyase (histamine-forming) (rxn00866): 2 H+ + L-Histidine => CO2 + Histamine. EC 4.1.1.22, 4.1.1.28
40. 1H-Imidazole-4-ethanamine:oxygen oxidoreductase (deaminating) (copper-containing) (rxn01550): H2O + O2 + Histamine => NH3 + H2O2 + H+ + Imidazole acetaldehyde. EC 1.4.3.22
41. S-Adenosyl-L-methionine:carnosine N-methyltransferase (rxn01546): S-Adenosyl-L-methionine + Carnosine <=> S-Adenosyl-homocysteine + H+ + Anserine. EC 2.1.1.22
42. beta-Alanyl-N(pai)-methyl-L-histidine hydrolase (rxn02353): H2O + Anserine <=> beta-Alanine + 1-Methylhistidine. EC 3.4.13.20, 3.4.13.5
43. N(pai)-methyl-L-histidine:beta-alanine ligase (AMP-forming) (rxn02352): ATP + beta-Alanine + 1-Methylhistidine <=> PPi + AMP + H+ + Anserine. EC 6.3.2.11
44. N(pi)-methyl-L-histidine:beta-alanine ligase (ADP-forming) (rxn39388): ATP + beta-Alanine + 1-Methylhistidine <=> ADP + Phosphate + H+ + Anserine
45. R02152 (rxn01551): Acetyl-CoA + Histamine <=> CoA + 2 H+ + 4-(beta-Acetylaminoethyl)imidazole. EC 2.3.1.-; dG'0 -3.5 +/- 0.6 kcal/mol (eQuilibrator)
46. S-Adenosyl-L-methionine:histamine N-tele-methyltransferase (rxn01554): S-Adenosyl-L-methionine + Histamine <=> S-Adenosyl-homocysteine + H+ + 3-Methylhistamine. EC 2.1.1.8
47. N-Methylhistamine:oxygen oxidoreductase (deaminating) (copper-containing) (rxn03195): H2O + O2 + 3-Methylhistamine => NH3 + H2O2 + Methylimidazoleacetaldehyde. EC 1.4.3.4
48. 3-Methylimidazole acetaldehyde:NAD+ oxidoreductase (rxn03400): H2O + NAD + Methylimidazoleacetaldehyde => NADH + 3 H+ + Methylimidazoleacetate. EC 1.2.1.5; dG'0 -8.2 +/- 0.4 kcal/mol (eQuilibrator)
49. D-erythro-1-(Imidazol-4-yl)glycerol 3-phosphate hydro-lyase (rxn02473): D-erythro-imidazol-glycerol-phosphate => H2O + imidazole acetol-phosphate. EC 4.2.1.19
50. Imidazole-4-acetate:5-phosphoribosyl-diphosphate ligase (ADP- and pyrophosphate- forming) (rxn02855): H2O + ATP + PRPP + 4-Imidazoleacetate => ADP + Phosphate + PPi + 1-(5-Phosphoribosyl)imidazole-4-acetate. EC 6.3.4.8; dG'0 -14.6 +/- 0.7 kcal/mol (eQuilibrator)
51. R04479 (rxn03090): H2O + 1-(5-Phosphoribosyl)imidazole-4-acetate <=> Phosphate + (1-Ribosylimidazole)-4-acetate. dG'0 -3.2 +/- 0.3 kcal/mol (eQuilibrator)
52. R04876 (rxn03330): NADH + 2 H+ + Imidazole pyruvate <=> NAD + Imidazole lactate. EC 1.1.1.111
53. carnosine-homocarnosine synthetase (rxn19261): ATP + beta-Alanine + L-Histidine <=> ADP + Phosphate + H+ + Carnosine. EC 6.3.2.11

Name of this KEGG pathway: Histidine metabolism